(S)-Norreticuline (cpd03930) in ModelSEED biochemistry

formula C18H22NO4, charge 1, mass 315.0; SMILES COc1ccc(C[C@@H]2[NH2+]CCc3cc(OC)c(O)cc32)cc1O; InChIKey FVEMXQCEJGGXJB-AWEZNQCLSA-O

KEGG C06520

Formed in:
- S-Adenosyl-L-methionine + (S)-3'-Hydroxycoclaurine <=> S-Adenosyl-homocysteine + (S)-Norreticuline (rxn03527, EC 2.1.1.116)
- S-Adenosyl-L-methionine + (S)-6-O-Methylnorlaudanosoline <=> S-Adenosyl-homocysteine + H+ + (S)-Norreticuline (rxn39493)
Consumed in:
- S-Adenosyl-L-methionine + (S)-Norreticuline <=> S-Adenosyl-homocysteine + H+ + (+)-Reticuline (rxn03526, EC 2.1.1.115)